EC 3.5.1.99: fatty acid amide hydrolase

Other names: anandamide amidohydrolase; oleamide hydrolase
Class: Hydrolases (EC 3.-.-.-) > Acting on carbon-nitrogen bonds, other than peptide bonds (EC 3.5.-.-) > In linear amides (EC 3.5.1.-)
Reaction catalysed:
- N-(5Z,8Z,11Z,14Z-eicosatetraenoyl)-ethanolamine + H2O = ethanolamine + (5Z,8Z,11Z,14Z)-eicosatetraenoate
- (9Z)-octadecenamide + H2O = (9Z)-octadecenoate + NH4(+)
Rhea reactions: N-(5Z,8Z,11Z,14Z-eicosatetraenoyl)-ethanolamine + H2O = ethanolamine + (5Z,8Z,11Z,14Z)-eicosatetraenoate (RHEA:26136); (9Z)-octadecenamide + H2O = (9Z)-octadecenoate + NH4(+) (RHEA:26506)
Comments:
- Integral membrane protein, the enzyme is responsible for the catabolism of neuromodulatory fatty acid amides, including anandamide and oleamide, occurs in mammalia.
- Formerly EC 3.5.1.n2.

Swiss-Prot proteins (10 in 7 organisms):
- Arabidopsis thaliana (Mouse-ear cress): FAAH (Q7XJJ7)
- Caenorhabditis elegans: faah-1 (Q17449), faah-4 (Q9U217)
- Danio rerio (Zebrafish) (Brachydanio rerio): faah2a (Q6DH69), faah2b (Q05AM4)
- Homo sapiens (Human): FAAH (O00519), FAAH2 (Q6GMR7)
- Mus musculus (Mouse): Faah (O08914)
- Rattus norvegicus (Rat): Faah (P97612)
- Sus scrofa (Pig): FAAH (Q9TUI8)
